# 3-[(4-Bromophenyl)sulfanyl]-2-oxopropanoate
KEGG compound C04264
Also called: S-(4-Bromophenyl)-mercaptopyruvate

[Properties]
* Formula: C9H7BrO3S
* Exact mass: 273.9299
* Mol weight: 275.1191

[Reactions]
* S-(4-Bromophenyl)-L-cysteine + 2-Oxoglutarate <=> 3-[(4-Bromophenyl)sulfanyl]-2-oxopropanoate + L-Glutamate (R04338, EC 2.6.1.75)

[Cross-references]
* PubChem: 6929
* ChEBI: 17468 8934
* 3DMET: B00696
* NIKKAJI: J367.684F
